lipoprotein posttranslational modification (MetaCyc pathway)

6 reactions in ModelSEED biochemistry, ordered through shared intermediates.

1. L-1-PHOSPHATIDYL-GLYCEROL + Prolipoproteins <=> DL-Glyceryl 1-phosphate + Diacylglycerol-Prolipoproteins
  RXN0-20.c, rxn25995
2. Diacylglycerol-Prolipoproteins + Phosphoglycerides <=> H+ + 1-Lyso-phospholipids + a-mature-triacylated-lipoprotein
  unnamed reaction, rxn47280
3. H2O + cleaved-lipoprotein-signal-peptide <=> Peptides
  RXN0-3201.c, rxn26040; EC 3.4.21.-
4. L-1-PHOSPHATIDYL-GLYCEROL + L-Cysteine-Desulfurases <=> H+ + DL-Glyceryl 1-phosphate + a [prolipoprotein]-S-1,2-diacyl-sn-glyceryl-L-cysteine
  unnamed reaction, rxn45211; EC 2.5.1.145
5. H2O + a [prolipoprotein]-S-1,2-diacyl-sn-glyceryl-L-cysteine <=> Diacylglycerol-Prolipoproteins + Lipoprotein-signal-peptide
  unnamed reaction, rxn47893; EC 3.4.23.36
6. H2O + Lipoprotein-signal-peptide <=> 2 Peptides-holder
  unnamed reaction, rxn41404; EC 3.4.21.-

Classes: Protein Modification; Macromolecule Modification